# Chronic Obstructive Airway Disease
Organism: Homo sapiens
Source: DisGeNet, disease

Members (31):
1. CD8A, CXCL1, CXCL2, CXCL8, CYP1A1, CYP1A2, DSP, EEFSEC, ELN, EPHX1, FAM13A, FOXO3, HDAC2, HMOX1, HTR2A, IL6, MMP1, MMP14, MMP9, MTCL1, NOS2, NOS3, RAPGEF3, SERPINA1, SFTPD, SOD3, TGFB1, TNF, TNNT2, TP53, TRPV4